Trichlormethiazide
Oryctolagus cuniculus, Comparative Toxicogenomics Database, MeSH D014237

Trichlormethiazide results in decreased activity of protein:
- SLC12A4 (PMID 10913127)
